Enzyme: CDK4
Species: Caenorhabditis elegans
Database: iPTMnet
Note: the organism is that of the substrates

Substrates (phosphorylation sites) (1):
- lin-35 (Retinoblastoma-like protein homolog lin-35): S714 (UniProt); T719 (UniProt); PMID 25562820
